Pathway: 3-deoxy-D-manno-octulosonate biosynthesis
Organism: Shewanella pealeana (strain ATCC 700345 / ANG-SQ1)

Class: Carbohydrate biosynthesis

Sub-pathway: 3-deoxy-D-manno-octulosonate from D-ribulose 5-phosphate
Step 2 of 3: 2-dehydro-3-deoxyphosphooctonate aldolase, gene kdsA (Spea_3121), UniProt A8H7A0, EC 2.5.1.55
  D-arabinose 5-phosphate + phosphoenolpyruvate + H2O = 3-deoxy-alpha-D-manno-2-octulosonate-8-phosphate + phosphate [RHEA:14053]
  Location: Cytoplasm
  Evidence for the pathway: by sequence model
